ultra-long-chain-mono-unsaturated-acyl-[acyl-carrier protein]:malonyl-[acyl-carrier protein] C-acyltransferase (decarboxylating)
KEGG reaction R13266

[Equation]
Ultra-long-chain mono-unsaturated acyl-[acyl-carrier protein] + Malonyl-[acyl-carrier protein] <=> Ultra-long-chain mono-unsaturated 3-oxo-fatty acyl-[acyl-carrier protein] + CO2 + Acyl-carrier protein

[Compounds]
CO2 (C00011, CO2)
Acyl-carrier protein (C00229, HSR)
Malonyl-[acyl-carrier protein] (C01209, C3H3O3SR)
Ultra-long-chain mono-unsaturated acyl-[acyl-carrier protein] (C22865, C5H8OSR(R1))
Ultra-long-chain mono-unsaturated 3-oxo-fatty acyl-[acyl-carrier protein] (C22866, C5H6O2SR(R1))

[Substrate-product pairs]
Acyl-carrier protein / Ultra-long-chain mono-unsaturated acyl-[acyl-carrier protein] (RC00039)
Malonyl-[acyl-carrier protein] / Ultra-long-chain mono-unsaturated 3-oxo-fatty acyl-[acyl-carrier protein] (RC02888)

[Pathways]
Mycolic acid biosynthesis (map00074)
Metabolic pathways (map01100)
Biosynthesis of secondary metabolites (map01110)

[Modules]
Meromycolic acid biosynthesis, initiation and elongation FAS II (KasA) (M00885)
Meromycolic acid biosynthesis, initiation and elongation FAS II (KasA and KasB) (M00886)

[Enzymes]
meromycolic acid 3-oxoacyl-(acyl carrier protein) synthase I (EC 2.3.1.293)

[Orthologs]
meromycolic acid 3-oxoacyl-[acyl-carrier protein] synthase I (kasA, K11609)
